L-histidine biosynthesis in Campylobacter jejuni subsp. jejuni serotype O:23/36 (strain 81-176)

Class: Amino-acid biosynthesis

Sub-pathway: L-histidine from 5-phospho-alpha-D-ribose 1-diphosphate
Step 1 of 9: ATP phosphoribosyltransferase, gene hisG (CJJ81176_1584), UniProt A1W1J9, EC 2.4.2.17
  1-(5-phospho-beta-D-ribosyl)-ATP + diphosphate = 5-phospho-alpha-D-ribose 1-diphosphate + ATP [RHEA:18473]
  Cofactors: Mg(2+)
  Regulation: Feedback inhibited by histidine.
  Location: Cytoplasm
  Function: Catalyzes the condensation of ATP and 5-phosphoribose 1-diphosphate to form N'-(5'-phosphoribosyl)-ATP (PR-ATP). Has a crucial role in the pathway because the rate of histidine biosynthesis seems to be controlled primarily by regulation of HisG enzymatic activity.
  Evidence for the pathway: by sequence model
Step 4 of 9: 1-(5-phosphoribosyl)-5-[(5-phosphoribosylamino)methylideneamino] imidazole-4-carboxamide isomerase, gene hisA (CJJ81176_1588), UniProt A1W1K3, EC 5.3.1.16
  1-(5-phospho-beta-D-ribosyl)-5-[(5-phospho-beta-D-ribosylamino)methylideneamino]imidazole-4-carboxamide = 5-[(5-phospho-1-deoxy-D-ribulos-1-ylimino)methylamino]-1-(5-phospho-beta-D-ribosyl)imidazole-4-carboxamide [RHEA:15469]
  Location: Cytoplasm
  Evidence for the pathway: by sequence model
Step 5 of 9: Putative imidazole glycerol phosphate synthase subunit hisF2, gene hisF2 (CJJ81176_1331), UniProt A1W0U8, EC 4.3.2.10
  5-[(5-phospho-1-deoxy-D-ribulos-1-ylimino)methylamino]-1-(5-phospho-beta-D-ribosyl)imidazole-4-carboxamide + L-glutamine = D-erythro-1-(imidazol-4-yl)glycerol 3-phosphate + 5-amino-1-(5-phospho-beta-D-ribosyl)imidazole-4-carboxamide + L-glutamate + H(+) [RHEA:24793]
  Location: Cytoplasm
Step 5 of 9: Imidazole glycerol phosphate synthase subunit HisH 1, gene hisH1 (CJJ81176_1332), UniProt A1W0U9, EC 4.3.2.10, 3.5.1.2
  5-[(5-phospho-1-deoxy-D-ribulos-1-ylimino)methylamino]-1-(5-phospho-beta-D-ribosyl)imidazole-4-carboxamide + L-glutamine = D-erythro-1-(imidazol-4-yl)glycerol 3-phosphate + 5-amino-1-(5-phospho-beta-D-ribosyl)imidazole-4-carboxamide + L-glutamate + H(+) [RHEA:24793]
  L-glutamine + H2O = L-glutamate + NH4(+) [RHEA:15889]
  Location: Cytoplasm
  Function: IGPS catalyzes the conversion of PRFAR and glutamine to IGP, AICAR and glutamate. The HisH subunit provides the glutamine amidotransferase activity that produces the ammonia necessary to HisF for the synthesis of IGP and AICAR (By similarity).
Step 6 of 9: Histidine biosynthesis bifunctional protein HisB, gene hisB (CJJ81176_1586), UniProt A1W1K1, EC 3.1.3.15, 4.2.1.19
  D-erythro-1-(imidazol-4-yl)glycerol 3-phosphate = 3-(imidazol-4-yl)-2-oxopropyl phosphate + H2O [RHEA:11040]
  L-histidinol phosphate + H2O = L-histidinol + phosphate [RHEA:14465]
  Cofactors: Mg(2+), Zn(2+)
  Location: Cytoplasm
  Evidence for the pathway: by sequence model
Step 7 of 9: Histidinol-phosphate aminotransferase, gene hisC (CJJ81176_0339), UniProt A1VY36, EC 2.6.1.9
  L-histidinol phosphate + 2-oxoglutarate = 3-(imidazol-4-yl)-2-oxopropyl phosphate + L-glutamate [RHEA:23744]
  Cofactors: pyridoxal 5'-phosphate
  Evidence for the pathway: by sequence model
Step 8 of 9: Histidine biosynthesis bifunctional protein HisB, gene hisB (CJJ81176_1586), UniProt A1W1K1, EC 3.1.3.15, 4.2.1.19
  D-erythro-1-(imidazol-4-yl)glycerol 3-phosphate = 3-(imidazol-4-yl)-2-oxopropyl phosphate + H2O [RHEA:11040]
  L-histidinol phosphate + H2O = L-histidinol + phosphate [RHEA:14465]
  Cofactors: Mg(2+), Zn(2+)
  Location: Cytoplasm
  Evidence for the pathway: by sequence model
